MNXR166560: reaction in the MetaNetX namespace

Reaction: PMF (MNXM01) [side 1] + Cu(2+) (MNXM731166) [side 1] = PMF (MNXM01) [side 2] + Cu(2+) (MNXM731166) [side 2]
Mass and charge balanced. Transport between compartments.
Compounds:
- PMF (MNXM01; mnx:PMF), H, charge 1, SMILES [H+]
- Cu(2+) (MNXM731166; chebi:29036), Cu, charge 2, SMILES [Cu+2]

The same reaction in each source database:
- Rhea 28727: Cu(2+)(in) + H(+)(in) = Cu(2+)(out) + H(+)(out)
